# F08A8.3, Protein F08A8.3 (Caenorhabditis elegans)

Lipid-related gene in the LIPID MAPS Proteome Database (LMP008063). Gene ID 184167. UniProt O62138.

Synonyms: CELE_F08A8.3
Similarity: Belongs to the acyl-CoA oxidase family
Similarity: Belongs to the acyl-CoA oxidase family. {ECO:0000256 PIRNR:PIRNR000168}.
KEGG pathways: alpha-Linolenic acid metabolism; beta-Oxidation; Biosynthesis of unsaturated fatty acids; Fatty acid degradation; Fatty acid metabolism; Metabolic pathways; Peroxisome
Reactome pathways: alpha-linolenic acid (ALA) metabolism; alpha-linolenic (omega3) and linoleic (omega6) acid metabolism; Beta-oxidation of very long chain fatty acids; Fatty acid, triacylglycerol, and ketone body metabolism; Metabolism; Metabolism of lipids and lipoproteins; Peroxisomal lipid metabolism; PPARA activates gene expression; Regulation of lipid metabolism by Peroxisome proliferator-activated receptor alpha (PPARalpha)
GO function: acyl-CoA dehydrogenase activity (IEA); acyl-CoA oxidase activity (IEA); flavin adenine dinucleotide binding (IEA)
GO process: fatty acid beta-oxidation (IEA)
GO component: peroxisome (IEA)
Domains: Acyl-CoA dehydrogenase/oxidase C-terminal; Acyl-CoA dehydrogenase/oxidase, N-terminal; Acyl-CoA dehydrogenase/oxidase, N-terminal and middle domain; Acyl-CoA oxidase; Acyl-CoA oxidase, C-terminal; Acyl-CoA oxidase/dehydrogenase, central domain; Acyl-coenzyme A oxidase, N-terminal